VTC5 (SGD:S000002496)
GO-CAM causal activity model. Organism: Saccharomyces cerevisiae S288C.

Annotated activities:
- VTC5 acts in intracellular phosphate ion homeostasis [mutant phenotype: PMID 27587415]
- VTC5 has no recorded molecular function [no data found: GO_REF:0000015]
- VTC5 acts in polyphosphate biosynthetic process [mutant phenotype: PMID 27587415]
Other statements:
- VTC5 (located in fungal-type vacuole membrane) [high throughput direct assay: PMID 22842922]
- VTC5 (part of vacuolar transporter chaperone complex) [physical interaction: PMID 27587415]